iCHOv1_DG44: Transport, Mitochondrial (part 2 of 2)
Organism: Cricetulus griseus
248 reactions and 19 genes.
The model file names no subsystems; reactions are grouped by the subsystem or pathway that their identifiers have in BiGG, VMH, KEGG or MetaCyc, so a group may be only a fragment of its pathway.

reaction | equation | compartment | EC | gene rule | PMID
SUCCtm: Succinate transport  mitochondrial | Phosphate [mitochondria] + Succinate [cytosol] <-> Phosphate [cytosol] + Succinate [mitochondria] | several | - | Slc25a10 | -
r0819: Mitochondrial Carrier (MC) TCDB:2.A.29.2.2 | 2-Oxoglutarate [cytosol] + Succinate [mitochondria] <-> 2-Oxoglutarate [mitochondria] + Succinate [cytosol] | several | - | - | -
AKGMALtm: Dicarboxylate/tricarboxylate carrier (mal:akg), mitochondrial | 2-Oxoglutarate [mitochondria] + L-Malate [cytosol] <-> 2-Oxoglutarate [cytosol] + L-Malate [mitochondria] | several | - | Slc25a11 | -
r2520: Mitochondrial Carrier (MC) TCDB:2.A.29.2.1 | 2-Oxoglutarate [mitochondria] + Reduced glutathione [cytosol] <-> 2-Oxoglutarate [cytosol] + Reduced glutathione [mitochondria] | several | - | - | -
r2419: Mitochondrial Carrier (MC) TCDB:2.A.29.2.7 | 2-Oxoglutarate [cytosol] + Phosphate [mitochondria] <-> 2-Oxoglutarate [mitochondria] + Phosphate [cytosol] | several | - | - | -
r2381: Mitochondrial Carrier (MC) TCDB:2.A.29.7.2 | 2-Oxoglutarate [mitochondria] + Citrate [cytosol] + H+ [cytosol] -> 2-Oxoglutarate [cytosol] + Citrate [mitochondria] + H+ [mitochondria] | several | - | - | -
r2374: Mitochondrial Carrier (MC) TCDB:2.A.29.7.2 | Citrate [mitochondria] + Oxalate [cytosol] <-> Citrate [cytosol] + Oxalate [mitochondria] | several | - | - | -
r2382: Mitochondrial Carrier (MC) TCDB:2.A.29.7.2 | Citrate [cytosol] + H+ [cytosol] + Succinate [mitochondria] -> Citrate [mitochondria] + H+ [mitochondria] + Succinate [cytosol] | several | - | - | -
r0829: Mitochondrial Carrier (MC) TCDB:2.A.29.2.2 | Sulfate [mitochondria] + Succinate [cytosol] <-> Sulfate [cytosol] + Succinate [mitochondria] | several | - | - | -
MALSO4tm: Malate:sulfate antiport, mitochondrial | L-Malate [cytosol] + Sulfate [mitochondria] <-> L-Malate [mitochondria] + Sulfate [cytosol] | several | - | Slc25a10 | -
MALSO3tm: Malate:sulfite antiport, mitochondrial | L-Malate [cytosol] + Sulfite [mitochondria] <-> L-Malate [mitochondria] + Sulfite [cytosol] | several | - | Slc25a10 | -
MALtm: Malate transport  mitochondrial | L-Malate [cytosol] + Phosphate [mitochondria] <-> L-Malate [mitochondria] + Phosphate [cytosol] | several | - | Slc25a10 | -
MALTSULtm: Malate:thiosulfate antiport, mitochondrial | L-Malate [cytosol] + Thiosulfate [mitochondria] <-> L-Malate [mitochondria] + Thiosulfate [cytosol] | several | - | Slc25a10 | -
r2387: Mitochondrial Carrier (MC) TCDB:2.A.29.7.2 | H+ [cytosol] + Isocitrate [cytosol] + L-Malate [mitochondria] -> H+ [mitochondria] + Isocitrate [mitochondria] + L-Malate [cytosol] | several | - | - | -
r2375: Mitochondrial Carrier (MC) TCDB:2.A.29.7.2 | Isocitrate [mitochondria] + Succinate [cytosol] <-> Isocitrate [cytosol] + Succinate [mitochondria] | several | - | - | -
r2376: Mitochondrial Carrier (MC) TCDB:2.A.29.7.2 | Isocitrate [mitochondria] + Oxalate [cytosol] <-> Isocitrate [cytosol] + Oxalate [mitochondria] | several | - | - | -
r2385: Mitochondrial Carrier (MC) TCDB:2.A.29.7.2 | 2-Oxoglutarate [mitochondria] + H+ [cytosol] + Isocitrate [cytosol] -> 2-Oxoglutarate [cytosol] + H+ [mitochondria] + Isocitrate [mitochondria] | several | - | - | -
r2393: Mitochondrial Carrier (MC) TCDB:2.A.29.7.2 | Isocitrate [mitochondria] + Phosphoenolpyruvate [cytosol] <-> Isocitrate [cytosol] + Phosphoenolpyruvate [mitochondria] | several | - | - | -
r2386: Mitochondrial Carrier (MC) TCDB:2.A.29.7.2 | H+ [cytosol] + Isocitrate [cytosol] + Succinate [mitochondria] -> H+ [mitochondria] + Isocitrate [mitochondria] + Succinate [cytosol] | several | - | - | -
r0830: Mitochondrial Carrier (MC) TCDB:2.A.29.2.2 | Sulfite [mitochondria] + Succinate [cytosol] <-> Sulfite [cytosol] + Succinate [mitochondria] | several | - | - | -
r2388: Mitochondrial Carrier (MC) TCDB:2.A.29.7.2 | H+ [cytosol] + Isocitrate [cytosol] + Oxalate [mitochondria] -> H+ [mitochondria] + Isocitrate [mitochondria] + Oxalate [cytosol] | several | - | - | -
r2420: Mitochondrial Carrier (MC) TCDB:2.A.29.2.7 | Oxalate [cytosol] + Phosphate [mitochondria] <-> Oxalate [mitochondria] + Phosphate [cytosol] | several | - | - | -
r2384: Mitochondrial Carrier (MC) TCDB:2.A.29.7.2 | Citrate [cytosol] + H+ [cytosol] + Oxalate [mitochondria] -> Citrate [mitochondria] + H+ [mitochondria] + Oxalate [cytosol] | several | - | - | -
r2392: Mitochondrial Carrier (MC) TCDB:2.A.29.7.2 | Cis-aconitate(3-); (1Z)-prop-1-ene-1,2,3-tricarboxylat [cytosol] + H+ [cytosol] + Oxalate [mitochondria] -> Cis-aconitate(3-); (1Z)-prop-1-ene-1,2,3-tricarboxylat [mitochondria] + H+ [mitochondria] + Oxalate [cytosol] | several | - | - | -
r2391: Mitochondrial Carrier (MC) TCDB:2.A.29.7.2 | Cis-aconitate(3-); (1Z)-prop-1-ene-1,2,3-tricarboxylat [cytosol] + H+ [cytosol] + L-Malate [mitochondria] -> Cis-aconitate(3-); (1Z)-prop-1-ene-1,2,3-tricarboxylat [mitochondria] + H+ [mitochondria] + L-Malate [cytosol] | several | - | - | -
r0885: Mitochondrial Carrier (MC) TCDB:2.A.29.2.7 | Reduced glutathione [cytosol] + Phosphate [mitochondria] <-> Reduced glutathione [mitochondria] + Phosphate [cytosol] | several | - | - | -
NH4tm: NH3 mitochondrial transport | Ammonium [cytosol] <-> Ammonium [mitochondria] | several | - | - | -
r0907: Active transport | Putrescine [mitochondria] <-> Putrescine [cytosol] | several | - | - | -
r0921: Postulated transport reaction | Thymine [cytosol] -> Thymine [mitochondria] | several | - | - | -
r0926: Postulated transport reaction | 3-Phospho-D-glycerate [mitochondria] -> 3-Phospho-D-glycerate [cytosol] | several | - | - | -
r0941: Free diffusion | Bicarbonate [cytosol] <-> Bicarbonate [mitochondria] | several | - | - | -
r0950: Facilitated diffusion | DGMP [mitochondria] -> DGMP [cytosol] | several | - | - | -
r0962: Facilitated diffusion | Folate [cytosol] -> Folate [mitochondria] | several | - | - | -
r0973: Facilitated diffusion | Pantetheine [mitochondria] <-> Pantetheine [cytosol] | several | - | - | -
r0975: Facilitated diffusion | 5,6-Dihydrothymine [mitochondria] -> 5,6-Dihydrothymine [cytosol] | several | - | - | -
r1020: Postulated transport reaction | 3alpha,7alpha,26-Trihydroxy-5beta-cholestane [mitochondria] <-> 3alpha,7alpha,26-Trihydroxy-5beta-cholestane [cytosol] | several | - | - | -
r1467: Postulated transport reaction | Octadecenoyl-CoA (n-C18:1CoA) [cytosol] <-> Octadecenoyl-CoA (n-C18:1CoA) [mitochondria] | several | - | - | -
r1078: Vesicular transport | L-Tyrosine [cytosol] -> L-Tyrosine [mitochondria] | several | - | - | -
r1117: Facilitated diffusion | DTMP [cytosol] <-> DTMP [mitochondria] | several | - | - | -
PPCOAtm: Propanoyl-CoA transport, mitochondria | Propanoyl-CoA [cytosol] <-> Propanoyl-CoA [mitochondria] | several | - | - | -
ALAtmi: Alanine transport from mitochondia to cytoplasm | L-Alanine [cytosol] -> L-Alanine [mitochondria] | several | - | - | -
r1435: Transport reaction | L-Serine [cytosol] <-> L-Serine [mitochondria] | several | - | - | -
thr_mt: Transport reaction | L-Threonine [cytosol] -> L-Threonine [mitochondria] | several | - | - | -
r2472: Major Facilitator(MFS) TCDB:2.A.1.4.7 | Glycerol 3-phosphate [cytosol] + Phosphate [mitochondria] -> Glycerol 3-phosphate [mitochondria] + Phosphate [cytosol] | several | - | - | -
r2539: Postulated transport reaction | L 2 Aminoadipate 6 semialdehyde [cytosol] + L 2 Aminoadipate [mitochondria] <-> L 2 Aminoadipate 6 semialdehyde [mitochondria] + L 2 Aminoadipate [cytosol] | several | - | - | -
TCYNTtm: Thiocyanate transport via diffusion (mitochondrial) | Thiocyanate [mitochondria] -> Thiocyanate [cytosol] | several | - | - | -
SARCStm: Sarcosine transport (mitochondrial) | Sarcosine [cytosol] <-> Sarcosine [mitochondria] | several | - | - | -
THFtm: 5,6,7,8-Tetrahydrofolate transport, diffusion, mitochondrial | 5,6,7,8-Tetrahydrofolate [cytosol] <-> 5,6,7,8-Tetrahydrofolate [mitochondria] | several | - | - | -
THMMPtm_cho: Thiamine monophosphate transport, mitochondrial | H2O [mitochondria] + Thiamin monophosphate [cytosol] <-> H2O [cytosol] + Thiamin monophosphate [mitochondria] | several | - | - | -
THMPPtm_cho: Thiamine diphosphate transport in via anion antiport, mitochondria | 2 H2O [mitochondria] + Thiamine diphosphate [cytosol] -> 2 H2O [cytosol] + Thiamine diphosphate [mitochondria] | several | - | - | -
XOLTRIOLtm: Lipid, flip-flop intracellular transport | 3alpha,7alpha,12alpha-Trihydroxy-5beta-cholestane [cytosol] <-> 3alpha,7alpha,12alpha-Trihydroxy-5beta-cholestane [mitochondria] | several | - | - | -
VALt5m: Valine reversible mitochondrial transport | L-Valine [cytosol] <-> L-Valine [mitochondria] | several | - | - | -
VITD3tm: Vitamin D3 transport from mitochondria | Calciol; (+)-Vitamin D3 [mitochondria] <-> Calciol; (+)-Vitamin D3 [cytosol] | several | - | - | -
XOL27OHtm: 27 hydroxy cholesterol transport | 27-Hydroxycholesterol [endoplasmic reticulum] <-> 27-Hydroxycholesterol [mitochondria] | several | - | - | -
XOL7AH2tm: Lipid, flip-flop intracellular transport | 3alpha,7alpha-Dihydroxy-5beta-cholestane [cytosol] <-> 3alpha,7alpha-Dihydroxy-5beta-cholestane [mitochondria] | several | - | - | -
DNDPt54m: DCTP transport via dADP antiport | DADP [mitochondria] + DCTP [cytosol] -> DADP [cytosol] + DCTP [mitochondria] | several | - | - | -
DNDPt8m: DADP transport via dUDP antiport | DADP [cytosol] + DUDP [mitochondria] <-> DADP [mitochondria] + DUDP [cytosol] | several | - | - | -
DNDPt59m: DGTP transport via dADP antiport | DADP [mitochondria] + DGTP [cytosol] -> DADP [cytosol] + DGTP [mitochondria] | several | - | - | -
DNDPt9m: DADP transport via dTDP antiport | DADP [cytosol] + DTDP [mitochondria] <-> DADP [mitochondria] + DTDP [cytosol] | several | - | - | -
DNDPt7m: Deoxynucleotide carrier (datp), mitochondrial | DADP [mitochondria] + DATP [cytosol] -> DADP [cytosol] + DATP [mitochondria] | several | - | - | -
DNDPt10m: DADP transport via dCDP antiport | DADP [cytosol] + DCDP [mitochondria] <-> DADP [mitochondria] + DCDP [cytosol] | several | - | - | -
DNDPt11m: DADP transport via dGDP antiport | DADP [cytosol] + DGDP [mitochondria] <-> DADP [mitochondria] + DGDP [cytosol] | several | - | - | -
DNDPt40m: DUTP transport via dADP antiport | DADP [mitochondria] + DUTP [cytosol] -> DADP [cytosol] + DUTP [mitochondria] | several | - | - | -
DNDPt12m: DADP transport via ADP antiport | ADP [mitochondria] + DADP [cytosol] -> ADP [cytosol] + DADP [mitochondria] | several | - | - | -
DNDPt49m: DTTP transport via dADP antiport | DADP [mitochondria] + DTTP [cytosol] -> DADP [cytosol] + DTTP [mitochondria] | several | - | - | -
DNDPt13m: DADP transport via ATP antiport | ATP [mitochondria] + DADP [cytosol] -> ATP [cytosol] + DADP [mitochondria] | several | - | - | -
DNDPt15m: DUDP transport via dGDP antiport | DGDP [mitochondria] + DUDP [cytosol] <-> DGDP [cytosol] + DUDP [mitochondria] | several | - | - | -
DNDPt23m: DTDP transport via dGTP antiport | DGDP [mitochondria] + DTDP [cytosol] <-> DGDP [cytosol] + DTDP [mitochondria] | several | - | - | -
DNDPt28m: DCDP transport via dGDP antiport | DCDP [cytosol] + DGDP [mitochondria] <-> DCDP [mitochondria] + DGDP [cytosol] | several | - | - | -
DNDPt63m: DGTP transport via dCDP antiport | DCDP [mitochondria] + DGTP [cytosol] -> DCDP [cytosol] + DGTP [mitochondria] | several | - | - | -
DNDPt17m: DUDP transport via dCDP antiport | DCDP [mitochondria] + DUDP [cytosol] <-> DCDP [cytosol] + DUDP [mitochondria] | several | - | - | -
DNDPt25m: DTDP transport via dCDP antiport | DCDP [mitochondria] + DTDP [cytosol] <-> DCDP [cytosol] + DTDP [mitochondria] | several | - | - | -
DNDPt30m: DCDP transport via ADP antiport | ADP [mitochondria] + DCDP [cytosol] -> ADP [cytosol] + DCDP [mitochondria] | several | - | - | -
DNDPt3m: DATP transport via dCDP antiport | DATP [cytosol] + DCDP [mitochondria] -> DATP [mitochondria] + DCDP [cytosol] | several | - | - | -
DNDPt31m: DCDP transport via ATP antiport | ATP [mitochondria] + DCDP [cytosol] -> ATP [cytosol] + DCDP [mitochondria] | several | - | - | -
DNDPt41m: DUTP transport via dCDP antiport | DCDP [mitochondria] + DUTP [cytosol] -> DCDP [cytosol] + DUTP [mitochondria] | several | - | - | -
DNDPt50m: DTTP transport via dCDP antiport | DCDP [mitochondria] + DTTP [cytosol] -> DCDP [cytosol] + DTTP [mitochondria] | several | - | - | -
DNDPt51m: Deoxynucleotide carrier (dctp), mitochondrial | DCDP [mitochondria] + DCTP [cytosol] -> DCDP [cytosol] + DCTP [mitochondria] | several | - | - | -
DNDPt5m: DATP transport via dTDP antiport | DATP [cytosol] + DTDP [mitochondria] -> DATP [mitochondria] + DTDP [cytosol] | several | - | - | -
DNDPt14m: DUDP transport via dTDP antiport | DTDP [mitochondria] + DUDP [cytosol] <-> DTDP [cytosol] + DUDP [mitochondria] | several | - | - | -
DNDPt20m: DTDP transport via ATP antiport | ATP [mitochondria] + DTDP [cytosol] -> ATP [cytosol] + DTDP [mitochondria] | several | - | - | -
DNDPt61m: DGTP transport via dTDP antiport | DGTP [cytosol] + DTDP [mitochondria] -> DGTP [mitochondria] + DTDP [cytosol] | several | - | - | -
DNDPt21m: DTDP transport via ADP antiport | ADP [mitochondria] + DTDP [cytosol] -> ADP [cytosol] + DTDP [mitochondria] | several | - | - | -
DNDPt37m: DUTP transport via dTDP antiport | DTDP [mitochondria] + DUTP [cytosol] -> DTDP [cytosol] + DUTP [mitochondria] | several | - | - | -
DNDPt47m: Deoxynucleotide carrier (dttp), mitochondrial | DTDP [mitochondria] + DTTP [cytosol] -> DTDP [cytosol] + DTTP [mitochondria] | several | - | - | -
DNDPt60m: DGTP transport via dUDP antiport | DGTP [cytosol] + DUDP [mitochondria] -> DGTP [mitochondria] + DUDP [cytosol] | several | - | - | -
DNDPt18m: DUDP transport via ADP antiport | ADP [mitochondria] + DUDP [cytosol] -> ADP [cytosol] + DUDP [mitochondria] | several | - | - | -
DNDPt38m: DUTP transport via dUDP antiport | DUDP [mitochondria] + DUTP [cytosol] -> DUDP [cytosol] + DUTP [mitochondria] | several | - | - | -
DNDPt19m: DUDP transport via ATP antiport | ATP [mitochondria] + DUDP [cytosol] -> ATP [cytosol] + DUDP [mitochondria] | several | - | - | -
DNDPt46m: DTTP transport via dUDP antiport | DTTP [cytosol] + DUDP [mitochondria] -> DTTP [mitochondria] + DUDP [cytosol] | several | - | - | -
DNDPt4m: DATP transport via dUDP antiport | DATP [cytosol] + DUDP [mitochondria] -> DATP [mitochondria] + DUDP [cytosol] | several | - | - | -
DNDPt52m: DCTP transport via dUDP antiport | DCTP [cytosol] + DUDP [mitochondria] -> DCTP [mitochondria] + DUDP [cytosol] | several | - | - | -
DNDPt32m: DGDP transport via ATP antiport | ATP [mitochondria] + DGDP [cytosol] -> ATP [cytosol] + DGDP [mitochondria] | several | - | - | -
DNDPt62m: DGTP transport via dGDP antiport | DGDP [mitochondria] + DGTP [cytosol] -> DGDP [cytosol] + DGTP [mitochondria] | several | - | - | -
r2425: Mitochondrial Carrier (MC) TCDB:2.A.29.16.1 | ADP [mitochondria] + DGDP [cytosol] -> ADP [cytosol] + DGDP [mitochondria] | several | - | - | -
DNDPt6m: DATP transport via dGDP antiport | DATP [cytosol] + DGDP [mitochondria] -> DATP [mitochondria] + DGDP [cytosol] | several | - | - | -
DNDPt39m: DUTP transport via dGDP antiport | DGDP [mitochondria] + DUTP [cytosol] -> DGDP [cytosol] + DUTP [mitochondria] | several | - | - | -
DNDPt48m: DTTP transport via dGDP antiport | DGDP [mitochondria] + DTTP [cytosol] -> DGDP [cytosol] + DTTP [mitochondria] | several | - | - | -
DNDPt53m: DCTP transport via dGDP antiport | DCTP [cytosol] + DGDP [mitochondria] -> DCTP [mitochondria] + DGDP [cytosol] | several | - | - | -
r2408: Mitochondrial Carrier (MC) TCDB:2.A.29.19.1 | H+ [cytosol] + L-Histidine [mitochondria] + Ornithine [cytosol] -> H+ [mitochondria] + L-Histidine [cytosol] + Ornithine [mitochondria] | several | - | LOC100758204 | -
HISt2m: Histidine mitochondrial transport via proton symport | H+ [cytosol] + L-Histidine [cytosol] -> H+ [mitochondria] + L-Histidine [mitochondria] | several | - | - | -
r2406: Mitochondrial Carrier (MC) TCDB:2.A.29.19.1 | H+ [cytosol] + L-Histidine [mitochondria] + L-Lysine [cytosol] -> H+ [mitochondria] + L-Histidine [cytosol] + L-Lysine [mitochondria] | several | - | - | -
r2397: Mitochondrial Carrier (MC) TCDB:2.A.29.19.1 | H+ [cytosol] + L-Histidine [cytosol] + L-Lysine [mitochondria] -> H+ [mitochondria] + L-Histidine [mitochondria] + L-Lysine [cytosol] | several | - | - | -
r2407: Mitochondrial Carrier (MC) TCDB:2.A.29.19.1 | L-Arginine [cytosol] + H+ [cytosol] + L-Histidine [mitochondria] -> L-Arginine [mitochondria] + H+ [mitochondria] + L-Histidine [cytosol] | several | - | - | -
r2399: Mitochondrial Carrier (MC) TCDB:2.A.29.19.1 | L-Arginine [mitochondria] + H+ [cytosol] + L-Lysine [cytosol] -> L-Arginine [cytosol] + H+ [mitochondria] + L-Lysine [mitochondria] | several | - | - | -
r2395: Mitochondrial Carrier (MC) TCDB:2.A.29.19.1 | L-Arginine [cytosol] + H+ [cytosol] + L-Lysine [mitochondria] -> L-Arginine [mitochondria] + H+ [mitochondria] + L-Lysine [cytosol] | several | - | - | -
r2400: Mitochondrial Carrier (MC) TCDB:2.A.29.19.1 | L-Arginine [mitochondria] + H+ [cytosol] + Ornithine [cytosol] -> L-Arginine [cytosol] + H+ [mitochondria] + Ornithine [mitochondria] | several | - | - | -
r2411: Mitochondrial Carrier (MC) TCDB:2.A.29.19.1 | L-Arginine [cytosol] + L-Citrulline [mitochondria] + H+ [cytosol] -> L-Arginine [mitochondria] + L-Citrulline [cytosol] + H+ [mitochondria] | several | - | - | -
r2401: Mitochondrial Carrier (MC) TCDB:2.A.29.19.1 | L-Arginine [mitochondria] + H+ [cytosol] + L-Histidine [cytosol] -> L-Arginine [cytosol] + H+ [mitochondria] + L-Histidine [mitochondria] | several | - | - | -
r2409: Mitochondrial Carrier (MC) TCDB:2.A.29.19.1 | L-Citrulline [cytosol] + H+ [cytosol] + L-Histidine [mitochondria] -> L-Citrulline [mitochondria] + H+ [mitochondria] + L-Histidine [cytosol] | several | - | - | -
r0947: Mitochondrial Carrier (MC) TCDB:2.A.29.19.1 | L-Citrulline [cytosol] + Ornithine [mitochondria] <-> L-Citrulline [mitochondria] + Ornithine [cytosol] | several | - | - | -
r2410: Mitochondrial Carrier (MC) TCDB:2.A.29.19.1 | L-Citrulline [mitochondria] + H+ [cytosol] + L-Lysine [cytosol] -> L-Citrulline [cytosol] + H+ [mitochondria] + L-Lysine [mitochondria] | several | - | - | -
r2398: Mitochondrial Carrier (MC) TCDB:2.A.29.19.1 | L-Citrulline [cytosol] + H+ [cytosol] + L-Lysine [mitochondria] -> L-Citrulline [mitochondria] + H+ [mitochondria] + L-Lysine [cytosol] | several | - | - | -
r2413: Mitochondrial Carrier (MC) TCDB:2.A.29.19.1 | L-Citrulline [mitochondria] + H+ [cytosol] + L-Histidine [cytosol] -> L-Citrulline [cytosol] + H+ [mitochondria] + L-Histidine [mitochondria] | several | - | - | -
r2402: Mitochondrial Carrier (MC) TCDB:2.A.29.19.1 | L-Arginine [mitochondria] + L-Citrulline [cytosol] + H+ [cytosol] -> L-Arginine [cytosol] + L-Citrulline [mitochondria] + H+ [mitochondria] | several | - | - | -
r2416: Mitochondrial Carrier (MC) TCDB:2.A.29.19.1 | H+ [cytosol] + L-Histidine [mitochondria] -> H+ [mitochondria] + L-Histidine [cytosol] | several | - | - | -
r2405: Mitochondrial Carrier (MC) TCDB:2.A.29.19.1 | H+ [cytosol] + L-Histidine [cytosol] + Ornithine [mitochondria] -> H+ [mitochondria] + L-Histidine [mitochondria] + Ornithine [cytosol] | several | - | - | -
r2396: Mitochondrial Carrier (MC) TCDB:2.A.29.19.1 | H+ [cytosol] + L-Lysine [mitochondria] + Ornithine [cytosol] -> H+ [mitochondria] + L-Lysine [cytosol] + Ornithine [mitochondria] | several | - | - | -
r2403: Mitochondrial Carrier (MC) TCDB:2.A.29.19.1 | H+ [cytosol] + L-Lysine [cytosol] + Ornithine [mitochondria] -> H+ [mitochondria] + L-Lysine [mitochondria] + Ornithine [cytosol] | several | - | - | -
r1155: TCDB:2.A.1.13.5 TCDB:2.A.1.13.1 | 2-Oxobutanoate [cytosol] + H+ [cytosol] -> 2-Oxobutanoate [mitochondria] + H+ [mitochondria] | several | - | - | -
r1454: TCDB:2.A.1.13.5 TCDB:2.A.1.13.1 | 2-Oxobutanoate [mitochondria] + H+ [cytosol] -> 2-Oxobutanoate [cytosol] + H+ [mitochondria] | several | - | - | -
PHEt2m: Phenylalanine mitochondrial transport via proton symport | H+ [cytosol] + L-Phenylalanine [cytosol] -> H+ [mitochondria] + L-Phenylalanine [mitochondria] | several | - | - | -
r1456: Transport reaction | H+ [cytosol] + L-Phenylalanine [mitochondria] -> H+ [mitochondria] + L-Phenylalanine [cytosol] | several | - | - | -